Type: chemical
Organism: Homo sapiens

Targets:
[this chemical] up-regulates the activity of ADRB2 by chemical activation. PMID 20462258

Regulator: vilanterol
Identifier: CHEBI:75037